FZD6: pathway-derived functional interactions
Reactome functional interaction network. Organism: Homo sapiens.

FZD6 acts on [activation, catalysis] DVL1, DVL2, DVL3.
FZD6 acts on [catalysis] CTNNB1.
FZD6 is functionally linked, without direction, to [same complex, shared input] CTHRC1, GNAO1, GNAT2, GNB1, GNG2, LRP5, LRP6, ROR2, WNT1, WNT10A, WNT10B, WNT11, WNT16, WNT2, WNT2B, WNT3, WNT3A, WNT4, WNT5A, WNT5B, WNT6, WNT7A, WNT7B, WNT8A, WNT8B, WNT9A, WNT9B.